Schematic representation of the flavonoid biosynthetic pathway
Modulation of flavonoid biosynthetic pathway genes and anthocyanins due to virus infection in grapevine (Vitis vinifera L.) leaves. Linga R Gutha, et al. BMC Plant Biol. 2010;10:187-187. PMC2956537, F1

Schematic representation of the flavonoid biosynthetic pathway. The pathway is drawn based on information from Hummer and Schreier and Boss et al. [,]. PAL, phenylalanine ammonia-lyase; CHS1, CHS2, and CHS3, chalcone synthase 1, 2, and 3, respectively; CHI1 and CHI2, chalcone isomerase 1 and 2, respectively; F3'H -flavonoid-3'-hydroxylase; F3'5'H - flavonoid-3', 5'-hydroxylase; F3H1 and F3H2, flavanone-3-hydroxylase 1 and 2, respectively; DFR- dihydroflavonol reductase; LDOX- leucoanthocyanidin dioxygenase; UFGT, UDP-glucose:flavonoid 3-O-glucosyltransferase, FLS1, flavonol synthase 1, LAR1 and LAR2, leucoanthocyanidin reductase 1 and 2, respectively; ANR, anthocyanidin reductase; MT, methyl transferase; MybA1, MYB transcription factor gene.
